Reaction: H2O + DNA <-> dTMP + DNA (SABIO-RK)

Bacteriophage T4: DNA-directed DNA polymerase (EC 2.7.7.7), 43 (P04415). Source: Isolation, characterization, and kinetic properties of truncated forms of T4 DNA polymerase that exhibit 3'-5' exonuclease activity (PMID 8034691).
  - DNA + H2O => DNA + dTMP; rate law Michaelis-Menten; recombinant; pH 8.8, 30 °C; Km(DNA) 0.001 M, kcat 170 s^-1, concentration(DNA) 0.000125 to 0.002 M
  - H2O + DNA => DNA + dTMP; rate law Michaelis-Menten; recombinant; pH 8.8, 30 °C; kcat 420 s^-1, Km(DNA) 7e-06 M
  - H2O + DNA => DNA + dTMP; rate law Michaelis-Menten; recombinant; pH 8.8, 30 °C; concentration(DNA) 0.000125 to 0.002 M, Km(DNA) 0.0033 M, kcat 170 s^-1
  - DNA + H2O => dTMP + DNA; rate law Michaelis-Menten; recombinant; pH 8.8, 30 °C; kcat 270 s^-1, Km(DNA) 0.00011 M
  - DNA + H2O => dTMP + DNA; rate law Michaelis-Menten; recombinant; pH 8.8, 30 °C; concentration(DNA) 0.00025 to 0.002 M, Km(DNA) 0.0038 M, kcat 170 s^-1
Bacteriophage T4: DNA-directed DNA polymerase (EC 2.7.7.7), 43 (P04415). Source: Functional Consequences and Exonuclease Kinetic Parameters of Point Mutations in Bacteriophage T4 DNA Polymerase (PMID 8987997).
  - H2O + DNA => dTMP + DNA; rate law Michaelis-Menten; recombinant; pH 8.8, 30 °C; kcat 65.1 s^-1, concentration(DNA) 1.25e-06 M, Km(DNA) 6.9e-06 M
  - DNA + H2O => DNA + dTMP
  - DNA + H2O => dTMP + DNA
  - H2O + DNA => DNA + dTMP
  - H2O + DNA => dTMP + DNA
Escherichia coli: DNA-directed DNA polymerase (EC 2.7.7.7), polA (P00582). Source: Isolation, characterization, and kinetic properties of truncated forms of T4 DNA polymerase that exhibit 3'-5' exonuclease activity (PMID 8034691).
  - H2O + DNA => dTMP + DNA; rate law Michaelis-Menten; pH 8.8, 30 °C; kcat 5.8 s^-1, Km(DNA) 0.00016 M
  - DNA + H2O => dTMP + DNA; rate law Michaelis-Menten; pH 8.8, 30 °C; Km(DNA) 3e-06 M, kcat 7.8 s^-1